microRNA: hsa-miR-548ae-3p
Species: Homo sapiens
Database: miRTarBase
Content: experimentally tested microRNA to target interactions; genes are those of the organism named

Weak evidence from HITS-CLIP, PMID 19536157 (12):
G2E3, WTIP, ZNF460, ZNF749, TMLHE, DGKE, LAMTOR1, CKS2, SNX12, PKIA, PPIP5K2, CCBE1

Weak evidence from HITS-CLIP, PMID 21572407 (1):
MRPS10

Weak evidence from HITS-CLIP, PMID 23313552 (21):
DGS2 ELAPOR1 HHIP HYCC2 ITPRIPL2 KCNJ15 LONRF3 MAP3K1 MRO NHLRC2 RPL10A RSRC1 SCIMP SEMA4D SOAT1 TJP1 TOR1AIP2 TRIM45 XRN2 ZFHX3 ZNF574

Weak evidence from HITS-CLIP, PMID 23824327 (80):
GGCX, KDM5A, ZNF99, VCAM1, ATF6B, ZNF566, ESR1, KCNK10, RESF1, ARLN, IGF2BP1, ADAM17, GRIK4, CDKL2, PNRC1, VDR, GBP6, CDC14B, NUDT21, PDGFRA, STX4, SUB1, ASH1L, ZNF608, PSPC1,
SERBP1, CLN8, CLNK, SPATS2L, PGM2, CD59, UNC93A, LNPK, ZNF280B, PPP2R5E, ANAPC16, LIMD1, GIN1, CCDC117, FUNDC2, SLC25A11, ZBTB10, PLXNA4, PKN2, EMP2, SIX4, ZYG11B, CTNNA3, MICA, NUDCD3,
SYT2, CXCR5, SLCO3A1, TRMT9B, ETV3, ZNF581, ZNF583, ZIC2, XKR6, CTDSPL2, OXSR1, FDX1, FAXC, ENAH, IFT56, TCF24, NHSL1, INTU, GMPR, PDCD4, AMPD3, UFM1, CCDC158, CD300LD-AS1, MEF2C,
BTBD3, LMBR1, HINT1, ASAP2, RNF2

Weak evidence from HITS-CLIP, PMID 24906430 (2):
ATP9A, ZRANB1

Weak evidence from HITS-CLIP, PMID 27418678 (6):
- GNPTAB (N-acetylglucosamine-1-phosphate transferase subunits alpha and beta)
- IGSF9 (immunoglobulin superfamily member 9)
- KIF1B (kinesin family member 1B)
- KLHDC10 (kelch domain containing 10)
- MAPKAPK5 (MAPK activated protein kinase 5)
- ZNF607 (zinc finger protein 607)

Weak evidence from PAR-CLIP, HITS-CLIP, PMID 21572407 (1):
- SPRY1 (sprouty RTK signaling antagonist 1)

Weak evidence from PAR-CLIP, PMID 20371350 (21):
- GSKIP (GSK3B interacting protein)
- HOXA9 (homeobox A9)
- MPZL1 (myelin protein zero like 1)
- GRB2 (growth factor receptor bound protein 2)
- NRBF2 (nuclear receptor binding factor 2)
- PHF19 (PHD finger protein 19)
- DDX21 (DExD-box helicase 21)
- ATF7IP (activating transcription factor 7 interacting protein)
- OTUD4 (OTU deubiquitinase 4)
- MKNK2 (MAPK interacting serine/threonine kinase 2)
- RPS16 (ribosomal protein S16)
- EIF2S2 (eukaryotic translation initiation factor 2 subunit beta)
- ARID1A (AT-rich interaction domain 1A)
- DEPDC1B (DEP domain containing 1B)
- TMEM64 (transmembrane protein 64)
- TGFBR3 (transforming growth factor beta receptor 3)
- MTMR3 (myotubularin related protein 3)
- SKI (SKI proto-oncogene)
- PSAT1 (phosphoserine aminotransferase 1)
- TENT4A (terminal nucleotidyltransferase 4A)
- KHSRP (KH-type splicing regulatory protein)

Weak evidence from PAR-CLIP, PMID 21572407 (32):
ALG1, ARF1, ARK2N, CBFB, CNIH1, DAZAP1, DYNC1LI2, FHIP2A, GPC4, GTF2B, HNRNPU, LLGL2, MFAP3, MOB1B, MTF2, PDZD8, RAB5IF, RECK, RGPD4, SLC25A43, SLC35D1, SNCB, SPC25, SPPL3, SYNCRIP,
TM7SF3, TSPAN3, TVP23C, VEZF1, YY2, ZNF829, ZSCAN12

Weak evidence from PAR-CLIP, PMID 22012620 (20):
- CABLES1 (Cdk5 and Abl enzyme substrate 1)
- COL4A3 (collagen type IV alpha 3 chain)
- ELK3 (ETS transcription factor ELK3)
- ERI1 (exoribonuclease 1)
- FANCC (FA complementation group C)
- FBLN2 (fibulin 2)
- HAS3 (hyaluronan synthase 3)
- ICOSLG (inducible T cell costimulator ligand)
- MGARP (mitochondria localized glutamic acid rich protein)
- MKRN3 (makorin ring finger protein 3)
- PTBP3 (polypyrimidine tract binding protein 3)
- RASGEF1A (RasGEF domain family member 1A)
- SAR1B (secretion associated Ras related GTPase 1B)
- SEMA4F (ssemaphorin 4F)
- TBC1D22B (TBC1 domain family member 22B)
- TMEM18 (transmembrane protein 18)
- TRIM72 (tripartite motif containing 72)
- TRUB1 (TruB pseudouridine synthase family member 1)
- ZNF100 (zinc finger protein 100)
- ZNF81 (zinc finger protein 81)

Weak evidence from PAR-CLIP, PMID 22100165 (39):
- HSPA14 (heat shock protein family A (Hsp70) member 14)
- P2RY10 (P2Y receptor family member 10)
- EXD2 (exonuclease 3'-5' domain containing 2)
- ABHD2 (abhydrolase domain containing 2, acylglycerol lipase)
- RCC2 (regulator of chromosome condensation 2)
- RABIF (RAB interacting factor)
- CHMP1B (charged multivesicular body protein 1B)
- DNAAF3 (dynein axonemal assembly factor 3)
- ZC3HAV1L (ZC3HAV1 like)
- GPC5 (glypican 5)
- IMP3 (IMP U3 small nucleolar ribonucleoprotein 3)
- CCDC9B (coiled-coil domain containing 9B)
- SNAI2 (snail family transcriptional repressor 2)
- ZNF207 (zinc finger protein 207)
- ST6GAL2 (ST6 beta-galactoside alpha-2,6-sialyltransferase 2)
- ACSL3 (acyl-CoA synthetase long chain family member 3)
- TMCC3 (transmembrane and coiled-coil domain family 3)
- LMAN1 (lectin, mannose binding 1)
- EXOC2 (exocyst complex component 2)
- GSR (glutathione-disulfide reductase)
- COA8 (cytochrome c oxidase assembly factor 8)
- ADAMTS5 (ADAM metallopeptidase with thrombospondin type 1 motif 5)
- TNFSF15 (TNF superfamily member 15)
- CRNKL1 (crooked neck pre-mRNA splicing factor 1)
- MTPAP (mitochondrial poly(A) polymerase)
- PGK1 (phosphoglycerate kinase 1)
- TNFAIP3 (TNF alpha induced protein 3)
- PTPRG (protein tyrosine phosphatase receptor type G)
- GJD3 (gap junction protein delta 3)
- HAUS6 (HAUS augmin like complex subunit 6)
- FRMD5 (FERM domain containing 5)
- PALM2AKAP2 (PALM2 and AKAP2 fusion)
- CD1D (CD1d molecule)
- ILDR1 (immunoglobulin like domain containing receptor 1)
- FOXN2 (forkhead box N2)
- GABRB3 (gamma-aminobutyric acid type A receptor subunit beta3)
- HSBP1 (heat shock factor binding protein 1)
- TEX55 (testis expressed 55)
- DENND4C (DENN domain containing 4C)

Weak evidence from PAR-CLIP, PMID 22291592 (1):
ZNF652

Weak evidence from PAR-CLIP, PMID 23446348 (17):
- PURA (purine rich element binding protein A)
- MRGBP (MRG domain binding protein)
- MYO6 (myosin VI)
- SSU72 (SSU72 homolog, RNA polymerase II CTD phosphatase)
- BCAT1 (branched chain amino acid transaminase 1)
- HMGN2 (high mobility group nucleosomal binding domain 2)
- RARB (retinoic acid receptor beta)
- NHLRC3 (NHL repeat containing 3)
- EIF1AX (eukaryotic translation initiation factor 1A X-linked)
- MYBPC1 (myosin binding protein C1)
- ID4 (inhibitor of DNA binding 4)
- YES1 (YES proto-oncogene 1, Src family tyrosine kinase)
- PSMA2 (proteasome 20S subunit alpha 2)
- AMER1 (APC membrane recruitment protein 1)
- ZNF620 (zinc finger protein 620)
- HES7 (hes family bHLH transcription factor 7)
- FBXL13 (F-box and leucine rich repeat protein 13)

Weak evidence from PAR-CLIP, PMID 23592263 (21):
- ABCE1 (ATP binding cassette subfamily E member 1)
- BMAL1 (basic helix-loop-helix ARNT like 1)
- CDKN1B (cyclin dependent kinase inhibitor 1B)
- FEM1C (fem-1 homolog C)
- GRK2 (G protein-coupled receptor kinase 2)
- HSPA5 (heat shock protein family A (Hsp70) member 5)
- IER2 (immediate early response 2)
- IGF2BP3 (insulin like growth factor 2 mRNA binding protein 3)
- KANSL1 (KAT8 regulatory NSL complex subunit 1)
- M6PR (mannose-6-phosphate receptor, cation dependent)
- NEK7 (NIMA related kinase 7)
- POGK (pogo transposable element derived with KRAB domain)
- RHOB (ras homolog family member B)
- SKIL (SKI like proto-oncogene)
- SLC71A2 (solute carrier family 71 member 2)
- SOX4 (SRY-box transcription factor 4)
- SUZ12 (SUZ12 polycomb repressive complex 2 subunit)
- TM9SF3 (transmembrane 9 superfamily member 3)
- TSC22D2 (TSC22 domain family member 2)
- UGCG (UDP-glucose ceramide glucosyltransferase)
- WEE1 (WEE1 G2 checkpoint kinase)

Weak evidence from PAR-CLIP, PMID 24398324 (3):
- CELSR3 (cadherin EGF LAG seven-pass G-type receptor 3)
- HSPA1B (heat shock protein family A (Hsp70) member 1B)
- KRAS (KRas proto-oncogene, GTPase)

Weak evidence from PAR-CLIP, PMID 26701625 (4):
- GATM (glycine amidinotransferase)
- HMGB1 (high mobility group box 1)
- PHF12 (PHD finger protein 12)
- SLC16A1 (solute carrier family 16 member 1)

Weak evidence from PAR-CLIP, PMID 27292025 (12):
PF4, SUGT1, PHB2, IL6R, CAPZA1, CAMLG, CNNM3, RIMS4, PHAF1, HCFC1, PTPRB, TRIM35
